An enzyme

## Reactions in KEGG
L-Cysteate <=> D-Cysteate (R13701)

Name of this enzyme: cysteate racemase
EC 5.1.1.26
Also called: cuyB (gene name); cysteic acid racemase

## Orthologs
cysteate racemase (cuyB, K29289)
